Left side:
- L-prolyl-[protein]: GENERIC:16354; reactive part L-proline residue (CHEBI:50342)
- 2-oxoglutarate [2-oxoglutarate(2−)]: CHEBI:16810; formula C5H4O5, charge -2; SMILES O=C([O-])CCC(=O)C(=O)[O-]
- O2 [dioxygen]: CHEBI:15379; formula O2, charge 0; SMILES O=O
Right side:
- trans-4-hydroxy-L-prolyl-[protein]: GENERIC:12408; reactive part trans-4-hydroxy-L-proline residue (CHEBI:61965)
- succinate [succinate(2−)]: CHEBI:30031; formula C4H4O4, charge -2; SMILES O=C([O-])CCC(=O)[O-]
- CO2 [carbon dioxide]: CHEBI:16526; formula CO2, charge 0; SMILES O=C=O
Reaction SMILES (left to right): *C(=O)[C@@H]1CCCN1*.O=C([O-])CCC(=O)C(=O)[O-].O=O>>*C(=O)[C@@H]1C[C@@H](O)CN1*.O=C([O-])CCC(=O)[O-].O=C=O
Status: approved, chemically balanced.

Enzymes curated in Swiss-Prot (6 proteins, 3 organisms):
- Homo sapiens (Human): EGLN2, Prolyl hydroxylase EGLN2 (Q96KS0; physiological direction left-to-right; experimental; PMID:11595184, PMID:12039559, PMID:15925519, PMID:17114296, PMID:23932902); EGLN3, Prolyl hydroxylase EGLN3 (Q9H6Z9; physiological direction left-to-right; experimental; PMID:11598268, PMID:21483450, PMID:21620138, PMID:22797300, PMID:40281343)
- Rattus norvegicus (Rat): Egln3, Prolyl hydroxylase EGLN3 (Q62630; physiological direction left-to-right; by similarity); Egln2, Prolyl hydroxylase EGLN2 (Q6AYU4; physiological direction left-to-right; experimental; PMID:15925519)
- Mus musculus (Mouse): Egln3, Prolyl hydroxylase EGLN3 (Q91UZ4; physiological direction left-to-right; curator inference; PMID:24809345); Egln2, Prolyl hydroxylase EGLN2 (Q91YE2; physiological direction left-to-right; curator inference; PMID:24809345)

Literature: PMID:24809345

These participants make up RHEA:63484: L-prolyl-[protein] + 2-oxoglutarate + O2 = trans-4-hydroxy-L-prolyl-[protein] + succinate + CO2
Gene Ontology function: GO:0031545 peptidyl-proline 4-dioxygenase activity
General form of 3 reaction(s):
- L-prolyl-[collagen] + 2-oxoglutarate + O2 = trans-4-hydroxy-L-prolyl-[collagen] + succinate + CO2 (RHEA:18945)
- L-prolyl-[hypoxia-inducible factor alpha subunit] + 2-oxoglutarate + O2 = trans-4-hydroxy-L-prolyl-[hypoxia-inducible factor alpha subunit] + succinate + CO2 (RHEA:48400)
- L-prolyl-[Skp1 protein] + 2-oxoglutarate + O2 = trans-4-hydroxy-L-prolyl-[Skp1 protein] + succinate + CO2 (RHEA:48936)
